S-adenosyl-L-methionine:5-(N7-methyl 5-triphosphoguanosine)-(purine-ribonucleotide)-[mRNA] 2-O-methyltransferase
KEGG reaction R03922

[Equation]
S-Adenosyl-L-methionine + m7G(5')pppR-mRNA <=> S-Adenosyl-L-homocysteine + m7G(5')pppRm-mRNA

[Compounds]
  S-Adenosyl-L-methionine (C00019, C15H22N6O5S)
  S-Adenosyl-L-homocysteine (C00021, C14H20N6O5S)
  m7G(5')pppR-mRNA (C02339, C21H34N5O23P4R(R1)(C5H8O6PR)n)
  m7G(5')pppRm-mRNA (C04802, C22H36N5O23P4R(R1)(C5H8O6PR)n)

[Substrate-product pairs]
  S-Adenosyl-L-methionine / S-Adenosyl-L-homocysteine (RC00003)
  m7G(5')pppR-mRNA / m7G(5')pppRm-mRNA (RC00466)

[Enzymes]
  methyltransferase cap1 (EC 2.1.1.57)

[Orthologs]
  cap1 methyltransferase (CMTR1, FTSJD2, K14589): human CMTR1

[Cross-references]
  RHEA: 19620
